EC 1.14.14.186: CYP71P1 (BRENDA)

Protein:
- green foxtail; Setaria viridis [Dangol 2022]
- CYP71P1 (Q2QUC5); Oryza sativa Japonica Group [Fujiwara 2010, Back 2021, Dangol 2022]
- CYP71P1 (Q2QUC5) (cultivar Dongjin); Oryza sativa Japonica Group [Park 2013, Kang 2007]
- CYP71P1 (Q2QUC5) (cultivar Taigeng 394); Oryza sativa Japonica Group [Shen 2022]

Natural substrates and products:
- tryptamine + O2 + [reduced NADPH-hemoprotein reductase] -> serotonin + H2O + [oxidized NADPH-hemoprotein reductase]; Oryza sativa Japonica Group, Setaria viridis [Fujiwara 2010, Park 2013, Kang 2007, Back 2021, Dangol 2022]

Substrates and products:
- the enzyme does not metabolize tryptophan, indole 3-acetic acid, or tyramine; Oryza sativa Japonica Group [Fujiwara 2010]
- tryptamine + O2 + [reduced NADPH-P450 reductase] -> serotonin + H2O + [oxidized NADPH-P450 reductase]; Oryza sativa Japonica Group [Fujiwara 2010]

Cofactors:
- cytochrome P450; Oryza sativa Japonica Group [Fujiwara 2010, Back 2021]
- heme; Oryza sativa Japonica Group [Fujiwara 2010]
- NADPH; Oryza sativa Japonica Group [Fujiwara 2010]
- tetrahydropterine (dependent on, the enzyme activity decreases by 70% in the absence of tetrahydropterine); Oryza sativa Japonica Group [Kang 2007]

Inhibitors (-):
- the enzyme activity remains unaltered by dopamine in vitro; Oryza sativa Japonica Group [Kang 2007]
- 5-hydroxy-tryptophan (30% inhibition at 0.5 mM); Oryza sativa Japonica Group [Kang 2007]
- octopamine (35% inhibition at 1 mM); Oryza sativa Japonica Group [Kang 2007]
- tryptophan (30% inhibition at 0.5 mM); Oryza sativa Japonica Group [Kang 2007]

Function:
- malfunction (an enzyme knockout rice mutant called Sekiguchi rice shows a propagation-type lesion-mimic leaf phenotype and fails to produce serotonin or melatonin, even under stress conditions); Oryza sativa Japonica Group [Back 2021]
- malfunction (enzyme gene suppression induces melatonin biosynthesis in rice. The tryptamine increase through the suppression of the enzyme plays an important signaling role in triggering melatonin biosynthesis in rice); Oryza sativa Japonica Group [Park 2013]
- malfunction (loss-of-function of enzyme gene LM42 activates expression of reactive oxygen species (ROS)-generating genes and inhibited expression of ROS-scavenging genes, leading to ROS accumulation and eventually cell death. Furthermore, its disruption induces expression of defense-response genes and enhances host resistance to both fungal pathogen Magnaporthe oryzae and bacterial pathogen Xanthomonas oryzae pv. oryzae); Oryza sativa Japonica Group [Shen 2022]
- physiological function (the enzyme is required for suppression of cell death and uncontrolled activation of defense responses in rice); Oryza sativa Japonica Group [Shen 2022]

Expression:
- up-regulated (enzyme expression is induced by the N-acetylchitooligosaccharide (chitin) elicitor and by infection with Magnaporthe grisea); Oryza sativa Japonica Group [Fujiwara 2010]

Localisation:
- endoplasmic reticulum; Oryza sativa Japonica Group [Fujiwara 2010, Back 2021]
- soluble; Oryza sativa Japonica Group [Kang 2007]

Source tissue:
- leaf; Oryza sativa Japonica Group, Setaria viridis [Shen 2022, Fujiwara 2010, Kang 2007, Back 2021, Dangol 2022]
- leaf sheath; Oryza sativa Japonica Group [Shen 2022]
- root; Oryza sativa Japonica Group [Shen 2022]
- root (highest enzyme activity in roots); Oryza sativa Japonica Group [Kang 2007]
- seed; Oryza sativa Japonica Group [Kang 2007]
- seed coat (lowest enzyme activity in hull); Oryza sativa Japonica Group [Kang 2007]
- seedling; Oryza sativa Japonica Group [Park 2013, Kang 2007]
- stem; Oryza sativa Japonica Group [Kang 2007]

Variants:
- G455D (inactive); Oryza sativa Japonica Group [Fujiwara 2010]
- T38A (rice lesion mimic mutant displaying flame-red spots on the leaves and sheaths at the 3-leaf developmental stage and exhibiting impaired photosynthetic capacity with decreased chlorophyll content and decomposed chloroplast thylakoids); Oryza sativa Japonica Group [Shen 2022]

Subunits:
- x * about 70000, hemagglutinin-tagged enzyme, SDS-PAGE; Oryza sativa Japonica Group, Setaria viridis [Dangol 2022]

Cloning:
- expressed in Escherichia coli DH10Bac cells and Sf9 insect cells; Oryza sativa Japonica Group [Fujiwara 2010]
- expressed in Nicotiana tabacum leaves; Oryza sativa Japonica Group, Setaria viridis [Dangol 2022]

Names used:
- CYP71P1; Oryza sativa Japonica Group [Fujiwara 2010]
- LM42; Oryza sativa Japonica Group [Shen 2022]
- LOC_Os12g16720; Oryza sativa Japonica Group [Shen 2022]
- SL protein; Oryza sativa Japonica Group [Fujiwara 2010]
- T5H; Oryza sativa Japonica Group [Park 2013, Kang 2007, Back 2021, Dangol 2022]
- T5H1; Setaria viridis [Dangol 2022]

References:
[Shen 2022] Shen, W.; Feng, Z.; Hu, K.; Cao, W.; Li, M.; Ju, R.; Zhang, Y.; Chen, Z.; Zuo, S. Tryptamine 5-hydroxylase is required for suppression of cell death and uncontrolled defense activation in rice (2022), Front. Sustain. Food Syst., 6, 857760.
[Fujiwara 2010] Fujiwara, T.; Maisonneuve, S.; Isshiki, M.; Mizutani, M.; Chen, L.; Wong, H.L.; Kawasaki, T.; Shimamoto, K. Sekiguchi lesion gene encodes a cytochrome P450 monooxygenase that catalyzes conversion of tryptamine to serotonin in rice (2010), J. Biol. Chem., 285, 11308-11313.
[Park 2013] Park, S.; Byeon, Y.; Back, K. Transcriptional suppression of tryptamine 5-hydroxylase, a terminal serotonin biosynthetic gene, induces melatonin biosynthesis in rice (Oryza sativa L.) (2013), J. Pineal Res., 55, 131-137.
[Kang 2007] Kang, S.; Kang, K.; Lee, K.; Back, K. Characterization of tryptamine 5-hydroxylase and serotonin synthesis in rice plants (2007), Plant Cell Rep., 26, 2009-2015.
[Back 2021] Back, K. Melatonin metabolism, signaling and possible roles in plants (2021), Plant J., 105, 376-391.
[Dangol 2022] Dangol, A.; Shavit, R.; Yaakov, B.; Strickler, S.R.; Jander, G.; Tzin, V. Characterizing serotonin biosynthesis in Setaria viridis leaves and its effect on aphids (2022), Plant Mol. Biol., 109, 533-549.